# U5 small nuclear ribonucleoprotein complex
Organism: Saccharomyces cerevisiae S288C
Complex Portal accession: CPX-29
Also called: U5 snRNP complex

Non-coding RNA containing complex that is involved in mRNA splicing. U5 snRNP is delivered to the forming spliceosome as part of the U4/U6 x U5 tri-snRNP complex (CPX-25). The spliceosome is a highly dynamic structure, assembled by sequential binding and release of the small nuclear RNAs and protein factors which removes intronic sequence from pre-mRNA. During spliceosome activation several subunits dissociate, but U5 is necessary for both trans-esterification steps during splicing.

Properties: Contains an Sm ring subcomplex.

Gene Ontology: U5 snRNP (GO:0005682); mRNA splicing, via spliceosome (GO:0000398); spliceosomal complex (GO:0005681); nucleus (GO:0005634)

Components:
- PRP6 (Pre-mRNA-splicing factor 6, UniProt P19735)
- PRP28 (Pre-mRNA-splicing ATP-dependent RNA helicase PRP28, UniProt P23394)
- BRR2 (Pre-mRNA-splicing helicase BRR2, UniProt P32639)
- PRP8 (Pre-mRNA-splicing factor 8, UniProt P33334)
- SNU114 (Pre-mRNA-splicing factor SNU114, UniProt P36048)
- LIN1 (Protein LIN1, UniProt P38852)
- SMB1 (Small nuclear ribonucleoprotein-associated protein B, UniProt P40018)
- SMX2 (Small nuclear ribonucleoprotein G, UniProt P40204)
- SMD3 (Small nuclear ribonucleoprotein Sm D3, UniProt P43321)
- SMX3 (Small nuclear ribonucleoprotein F, UniProt P54999)
- SMD1 (Small nuclear ribonucleoprotein Sm D1, UniProt Q02260)
- SMD2 (Small nuclear ribonucleoprotein Sm D2, UniProt Q06217)
- DIB1 (Spliceosomal protein DIB1, UniProt Q06819)
- SME1 (Small nuclear ribonucleoprotein E, UniProt Q12330)
- RNA URS0000514318_559292
- RNA URS000053F313_559292

Evidence: biological system reconstruction evidence based on inference from background scientific knowledge used in manual assertion (ECO:0005547)
References: PMID 19941820, PMID 11804584, PMID 22012849, PMID 15840809, PMID 22762203